phosphorylethanolamine
Rattus norvegicus, Comparative Toxicogenomics Database, MeSH C005448

Effects on cell and tissue processes:
- [furan affects membrane organization] which results in increased abundance of phosphorylethanolamine, in Liver (PMID 27402187)
